Metabolic mechanism of MCR-2-mediated colistin resistance
Deciphering MCR-2 Colistin Resistance. Jian Sun, et al. mBio. 2017 May-Jun;8(3):e00625-17. PMC5424208, FIG 4

Metabolic mechanism of MCR-2-mediated colistin resistance. (A) Schematic representation for LPS-lipid A modification by MCR-2 in E. coli. In the cytoplasm, bacterial LPS-lipid A is synthesized using UDP-GlcNAc as the primer substrate. The fatty acid intermediates (C12 and C14) from the bacterial type II fatty acid synthesis (FAS II) pathway enter into the conservative 10-step route of lipid A synthesis involving nine enzymes (LpxA, LpxC, LpxD, LpxH, LpxB, LpxK, LpxL, LpxM, and KdtA). The nascent lipid A from the cytoplasm is translocated by the ABC transporter MsbA, a lipid flippase (), across the inner membrane into the periplasm. The integral membrane protein MCR-2 is supposed to be localized on the periplasm side of inner membrane and catalyzes the chemical modification of the 2-keto-3-deoxyoctulosonic acid (Kdo2)-lipid A, giving Kdo2-PEA-4′-lipid A. The modified form of Kdo2-lipid A, Kdo2-PEA-4′-lipid A, then is exported by LptABCFG and LptDE into the outer leaflet of the outer membrane (), thus reducing the negative membrane charge. That is the reason for the low/decreased affinity of bacterial surface to the cationic antibiotic polymyxin. (B) Chemical reaction in which MCR-2 catalyzes the modification of lipid A with 4′-phosphatidylethanolamine. MCR-2 catalyzes the addition of phosphatidylethanolamine to position 4′ of lipid A, giving the final products of both PEA-4′-lipid A and diacylglycerol. This was adapted from our model proposed for MCR-1 () with minor modification. The molecular structures were drawn using the ChemDraw software.

Possible Homo sapiens genes, matched automatically to the figure's text: FAS
